bisphenol AF (part 1 of 3)
Homo sapiens, Comparative Toxicogenomics Database, MeSH C583074

Bisphenol AF results in increased expression of protein:
- AACS, AAMDC, AARS1, AASS, ABCB8, ABCF1, ABCF3, ABHD10, ABHD14B, ABHD15, ABHD5, ABRAXAS2, ACAA1, ACAA2, ACACA, ACACB, ACAD11, ACAD8, ACAD9, ACADM, ACADS, ACADSB, ACADVL, ACAT1, ACAT2, ACBD3, ACIN1, ACLY, ACO1, ACO2, ACOT1, ACOT7, ACOT9, ACOX1, ACP2, ACSF2, ACSL1, ACSL3, ACSL4, ACSL5, ACSS2, ACTA2, ACTB, ACTN1, ACTN4, ACTR2, ACTR3, ACY1, ACYP2, ADAMTS1, ADAMTSL1, ADAR, ADD1, ADD3, ADH1B, ADH1C, ADH5, ADI1, ADIPOQ, ADISSP, ADK, ADPGK, ADPRS, ADRM1, ADSL, ADSS2, AFAP1, AFG3L2, AGA, AGFG1, AGL, AGPAT2, AGPS, AHCY, AHCYL1, AHNAK, AHNAK2, AHSA1, AHSG, AIFM1, AIFM2, AIG1, AIMP2, AK1, AK2, AK3, AK4, AKAP12, AKAP8L, AKR1A1, AKR1B1, AKR1C1, AKR1C2, AKR1C3, AKR7A2, AKT2, ALDH18A1, ALDH1A2, ALDH1A3, ALDH1B1, ALDH1L1, ALDH1L2, ALDH2, ALDH3A2, ALDH4A1, ALDH6A1, ALDH7A1, ALDH9A1, ALDOA, ALDOC, ALYREF, AMDHD2, AMPD2, ANK2, ANO10, ANO6, ANP32A, ANPEP, ANXA1, ANXA11, ANXA2, ANXA4, ANXA5, ANXA6, ANXA7, AOC3, AP1B1, AP1G1, AP1M1, AP2A1, AP2B1, AP2M1, AP2S1, AP3B1, APBB1IP, APEH, APEX1, APMAP, APOC1, APOD, APOE, APOL2, APRT, ARCN1, ARF3, ARF4, ARFGAP1, ARFGAP2, ARFGAP3, ARFIP1 (PMID 34186270)
- ARHGAP1, ARHGAP18, ARHGEF1, ARHGEF2, ARHGEF7, ARL1, ARL3, ARL6IP5, ARL8B, ARPC1B, ARPC2, ARPC3, ARPC5, ARPC5L, ARRB1, ARSA, ASAH1, ASAP2, ASL, ASNS, ASPH, ASS1, ATAD3A, ATAD3B, ATG3, ATG7, ATIC, ATL3, ATOX1, ATP1A1, ATP1B3, ATP2A2, ATP5F1A, ATP5F1B, ATP5F1C, ATP5F1D, ATP5F1E, ATP5ME, ATP5MJ, ATP5PB, ATP5PD, ATP5PO, ATP6V0A1, ATP6V0D1, ATP6V1A, ATP6V1B2, ATP6V1H, ATP9A, ATXN2L, B2M, BABAM1, BAG2, BAG3, BAG6, BASP1, BCAP31, BCAT1, BCAT2, BCKDHB, BCLAF1, BDH2, BIN1, BLMH, BLVRA, BLVRB, BPNT1, BPNT2, BSG, BST1, BTF3L4, BUB3, BZW1, C19orf12, C1QBP, CA5B, CACNA2D1, CAD, CALB2, CALD1, CALM2, CALR, CALU, CAMK1, CAMK2D, CANX, CAP1, CAPG, CAPN1, CAPN2, CAPN5, CAPNS1, CAPRIN1, CAPZA1, CAPZA2, CARS1, CAT, CAV1, CAV2, CAVIN1, CAVIN2, CAVIN3, CBR1, CBR3, CBX1, CBX3, CBX5, CCAR2, CCDC124, CCDC47, CCDC50, CCDC6, CCDC80, CCN1, CCT2, CCT3, CCT4, CCT5, CCT6A, CCT7, CCT8, CD248, CD36, CD44, CD47, CD59, CD63, CD81, CD99, CDC37, CDC42, CDC42BPB, CDC5L, CDH13, CDH2, CDIPT, CDKN2C, CDV3, CEP170, CFL2, CHCHD3, CHMP1A, CHMP2A, CHMP4B, CHMP6, CHORDC1, CIAPIN1, CISD2, CKAP4, CKAP5, CKB (PMID 34186270)
- CLASP2, CLIC1, CLIC4, CLIP1, CLPP, CLPTM1, CLPX, CLTB, CLUH, CMBL, CMPK1, CNDP2, CNN2, CNN3, CNP, COL12A1, COL15A1, COL1A1, COL1A2, COL3A1, COL4A1, COL4A2, COL5A1, COL5A2, COL5A3, COL6A1, COL6A2, COL6A3, COL8A1, COPA, COPB1, COPB2, COPE, COPG1, COPS4, COPS5, COPS6, COPS7A, COPZ1, COQ9, CORO1C, COTL1, COX20, COX4I1, COX5A, COX5B, COX6A1, COX6C, COX7A2, COX7C, COXFA4, CPNE3, CPPED1, CPQ, CPT2, CRAT, CRELD2, CRTAP, CRYZ, CS, CSAD, CSDE1, CSE1L, CSK, CSNK2A1, CSRP1, CSRP2, CTBS, CTHRC1, CTIF, CTNNA1, CTNND1, CTPS1, CTSA, CTSB, CTSD, CTSK, CTSL, CTSZ, CTTN, CUL1, CUL2, CUL3, CUTA, CYB5A, CYB5B, CYB5R1, CYB5R3, CYBRD1, CYC1, CYCS, CYP1B1, CYP51A1, CYRIB, CZIB, DAB2, DAD1, DAG1, DAP3, DARS1, DBI, DBN1, DBNL, DBT, DCN, DCPH1, DCPS, DCTD, DCTN1, DCTN4, DCXR, DDAH2, DDB1, DDI2, DDOST, DDR2, DDRGK1, DDT, DDX1, DDX18, DDX21, DDX39B, DDX3Y, DDX5, DDX6, DECR1, DEK, DENR, DERL1, DGAT1, DHCR24, DHCR7, DHRS4, DHRS7, DHRS7B, DHTKD1, DHX9, DIABLO, DIAPH1, DKC1, DLAT, DLD, DLG1, DLST, DNAJA1, DNAJA2, DNAJB4, DNAJB6, DNAJC10, DNAJC13 (PMID 34186270)
- DNAJC3, DNAJC30, DNAJC8, DNASE2, DNPH1, DPM1, DPP3, DPP4, DPP7, DPY19L1, DPYSL2, DPYSL3, DRG1, DSTN, DTYMK, DUT, DVL2, DYNC1H1, DYNC1I2, DYNC1LI1, DYNC1LI2, DYNLL1, DYNLT1, EBNA1BP2, EBP, ECH1, ECHDC1, ECHDC3, ECHS1, ECI2, ECPAS, EEA1, EEF1A1, EEF1B2, EEF1D, EEF1E1-BLOC1S5, EEF1G, EEF2, EFTUD2, EHBP1, EHD1, EHD2, EHD3, EHHADH, EIF1AX, EIF2A, EIF2B1, EIF2B2, EIF2B4, EIF2B5, EIF2S1, EIF2S3, EIF3A, EIF3B, EIF3C, EIF3F, EIF3G, EIF3H, EIF3I, EIF3J, EIF3K, EIF3L, EIF3M, EIF4A1, EIF4A3, EIF4B, EIF4E, EIF4G1, EIF4G2, EIF4H, EIF5, EIF5A, EIF5B, EIF6, ELMOD2, ELOC, ELOVL1, ELOVL5, EMC1, EMD, EMILIN1, EML2, ENAH, ENO1, ENO2, EPB41L1, EPB41L2, EPB41L3, EPDR1, EPHX1, EPN1, EPRS1, EPS15, EPS8, ERAP1, ERC1, ERGIC3, ERI3, ERLEC1, ERLIN1, ERLIN2, ERO1A, ERP29, ERP44, ESD, ESYT2, ETF1, ETFA, ETFB, ETFDH, EWSR1, EXOC8, EZR, FABP3, FABP4, FABP5, FADS1, FADS2, FAF2, FAH, FAHD1, FAM114A1, FAM162A, MIMS2, TSLIG3A, FAP, FARSA, FARSB, FASN, FBL, FBLN2, FBN1, FBN2, FDPS, FDX1, FERMT2, FH, FHL1, FHL2, FIS1, FKBP11, FKBP1A, FKBP3, FKBP4, FKBP5, FKBP7, FKBP8, FKBP9, FLII, FLNA (PMID 34186270)
- FLNB, FLNC, FLOT2, FN1, FN3KRP, FNTA, FSCN1, FTH1, FTL, FUBP1, FUNDC2, FYCO1, G3BP2, G6PD, GAA, GALK1, GALNS, GALNT2, GANAB, GAPDH, GAPVD1, GAR1, GARS1, GART, GATB, GATD3B, GBA1, GBE1, GBP1, GBP2, GCDH, GCLM, GCN1, GCSH, GDF15, GDI1, GDI2, GET4, GFM1, GFPT1, GGCT, GGH, GIT2, GLB1, GLG1, GLIPR2, GLO1, GLS, GLUD1, GLUL, GM2A, GMFB, GMPPB, GMPR2, GMPS, GNA11, GNAI1, GNAI2, GNAI3, GNAS, GNB2, GNB4, GNL3, GNPNAT1, GNS, GOLGA3, GOLGA4, GOLGB1, GORASP2, GOSR2, GOT1, GOT2, GPAM, GPD1, GPD1L, GPD2, GPNMB, GPS1, GPT2, GPX7, GPX8, GRB2, GREM1, GRHPR, GRPEL1, GSDME, GSN, GSR, GSTK1, GSTM1, GSTM2, GSTM3, GSTM4, GSTO1, GSTP1, GSTZ1, GTF2I, GUSB, GYG2, GYPC, GYS1, H1-0, H1-10, H1-3, H1-4, H1-5, H2AC20, H2AZ2, H2BC18, H2BC21, HACD2, HACD3, HACL1, HACL2, HADH, HADHA, HADHB, HAGH, HARS1, HDGF, HDGFL3, HDHD5, HDLBP, HEBP1, HEBP2, HEXA, HEXB, HGS, HIBADH, HIBCH, HK1, HK2, HLA-C, HM13, HMGA1, HMGA2, HMGB1, HMGCL, HMGCS1, HMGN1, HMGN2, HMGN4, HMOX1, HNMT, HNRNPA0, HNRNPA1, HNRNPA2B1, HNRNPA3, HNRNPAB, HNRNPC (PMID 34186270)
- HNRNPD, HNRNPDL, HNRNPH1, HNRNPH2, HNRNPH3, HNRNPK, HNRNPL, HNRNPM, HNRNPR, HNRNPU, HNRNPUL1, HNRNPUL2, HOOK3, HP1BP3, HSD11B1, HSD17B10, HSD17B12, HSD17B4, HSDL2, HSP90AA1, HSP90AB1, HSP90B1, HSPA12A, HSPA1B, HSPA2, HSPA5, HSPA8, HSPA9, HSPB6, HSPD1, HSPE1, HSPE1-MOB4, HSPH1, HTRA3, HUWE1, HYOU1, IAH1, IARS1, IARS2, IBA57, ICAM1, IDH1, IDH2, IDH3A, IDH3B, IDI1, IFI16, IGF2BP1, IGF2BP2, IGF2BP3, IGF2R, IKBIP, IKBKG, ILF2, ILF3, ILK, IMMT, IMPDH2, IPO4, IPO5, IPO7, IQGAP1, IRAG2, ISOC1, IST1, ITGA2, ITGA6, ITGA7, ITGAV, ITGB5, ITPA, ITPR2, ITSN1, IVD, JAGN1, KANK2, KCMF1, KCTD21, KDSR, KHDRBS1, KLC1, KPNA3, KPNA4, KPNB1, KRT18, KRT19, KRT7, KRT8, KRT9, KTN1, KYAT3, L3HYPDH, LACTB, LACTB2, LAMA4, LAMB1, LAMC1, LAMP1, LAMP2, LAMTOR1, LANCL1, LANCL2, LAP3, LARP1, LARS1, LASP1, LDHA, LDHB, LEMD2, LETM1, LGALS1, LGALS3, LGALS3BP, LGMN, LIMA1, LIMS1, LIPA, LIPE, LMAN1, LMCD1, LMNA, LMNB1, LMNB2, LMO7, LNPEP, LNPK, LONP1, LOX, LOXL2, LPCAT3, LPIN1, LPL, LPP, LRP1, LRPAP1, LRPPRC, LRRC47, LRRC59, LRRFIP1, LSM12, LSM14A, LSS, LTBP1, LTBP2, LUC7L2, LUC7L3, LYPLA1, MACF1, MACROH2A1, MAGED2 (PMID 34186270)
- MAN2B1, MANBA, MANF, MAP1A, MAP1B, MAP1LC3B, MAP2K1, MAP4, MAP4K4, MAP7D1, MAPK1, MAPK3, MAPRE1, MARCKS, MARS1, MAT2A, MAT2B, MATR3, MBOAT7, MCAM, MCCC1, MCCC2, MCFD2, MCTS1, MCU, MDH1, MDH2, ME1, ME2, ME3, MECP2, MESD, METAP1, MFAP2, MFAP5, MFGE8, MGLL, MGST1, MGST3, MIA2, MIA3, MICOS13, MID1IP1, MIF, MLEC, MLST8, MLYCD, MMAB, MME, MMP14, MMP2, MMS19, MMUT, MOCS1, MOGS, MPC1, MPC2, MPRIP, MPST, MRC2, MRE11, MRPL15, MRPL16, MRPL17, MRPL19, MRPL21, MRPL28, MRPL3, MRPL37, MRPL38, MRPL39, MRPL44, MRPL49, MRPL53, MRPL58, MRPL9, MRPS15, MRPS18B, MRPS2, MRPS22, MRPS27, MRPS30, MRPS35, MRPS9, MSN, MSRA, MT1E, MTARC1, MTARC2, MTCH2, MTDH, MTFR1L, MTHFD1, MTHFD1L, MTMR11, MTPN, MTX1, MVD, MVK, MVP, MXRA7, MXRA8, MYADM, MYDGF, MYG1, MYH10, MYH14, MYH9, MYL12A, MYL12B, MYL6, MYO1B, MYO1E, MYO6, MYOF, NAA10, NAA15, NACA, NAGA, NAGK, NAMPT, NANS, NAP1L1, NAPA, NAPG, NARS1, NARS2, NCBP1, NCBP2, NCKAP1, NUCLEOLIN, NCLN, NCSTN, NDRG1, NDUFA10, NDUFA12, NDUFA13, NDUFA5, NDUFA6, NDUFA9, NDUFAB1, NDUFB10, NDUFB11, NDUFB4, NDUFB5, NDUFB6, NDUFB7, NDUFB8, NDUFB9, NDUFC2 (PMID 34186270)
- NDUFS1, NDUFS2, NDUFS3, NDUFS4, NDUFS7, NDUFS8, NDUFV1, NDUFV2, NECAP2, NEK9, NES, NEU1, NEXN, NFS1, NFU1, NHLRC3, NHP2, NIBAN1, NIBAN2, NID1, NIF3L1, NIPSNAP2, NIPSNAP3A, NIT2, NME1, NME1-NME2, NME2P1, NME3, NMT1, NNMT, NNT, NOC3L, NOLC1, NOMO1, NONO, NOP2, NOP56, NOP58, NOTCH2, NPC1, NPC2, NPEPPS, NPM1, NQO1, NQO2, NRBP1, NSDHL, NSF, NT5E, NUCB1, NUCB2, NUDC, NUDT16, NUDT21, NUDT5, NUFIP2, NUMB, NUP93, NUTF2, OAT, OCIAD1, OGA, OGDH, OLA1, OPA1, OPTN, OSBPL11, OSBPL8, OSTF1, OTUB1, OXCT1, P3H1, P3H4, P4HA1, P4HA2, P4HB, PA2G4, PABPC4, PABPN1, PAFAH1B1, PAIP2, PAK2, PALM, PALM2AKAP2, PALMD, PAPSS2, PARK7, PARP1, PAWR, PBXIP1, PC, PCBD1, PCBP1, PCCA, PCCB, PCK1, PCK2, PCMT1, PCOLCE, PCYOX1, PCYT2, PDAP1, PDE3B, PDHA1, PDHB, PDHX, PDIA3, PDIA4, PDIA5, PDIA6, PDK1, PDLIM1, PDLIM4, PDLIM5, PDLIM7, PDXK, PEA15, PEBP1, PECR, PEDS1-UBE2V1, PEPD, PEX14, PEX19, PFAS, PFDN4, PFKL, PFKP, PFN1, PFN2, PGAM1, PGD, PGK1, PGLS, PGM1, PGM2, PGM3, PGRMC1, PGRMC2, PHB1, PHB2, PHGDH, PHLDB1, PHPT1, PHYH, PICALM, PIN4, PIR, PITPNA, PITPNB, PITRM1 (PMID 34186270)
- PKM, PLA2G4A, PLBD2, PLD3, PLEC, PLIN1, PLIN2, PLIN4, PLOD1, PLOD2, PLOD3, PLPBP, PLPP1, PLPP3, PLS3, PML, PMPCA, PMPCB, PMVK, PNN, PNP, POGLUT1, POLR2E, POLR2H, PON2, POR, POSTN, POTEE, PPA1, PPA2, PPIA, PPIB, PPIC, PPIF, PPIG, PPL, PPM1A, PPP1CB, PPP1R12A, PPP1R18, PPP1R1B, PPP2R1A, PPP2R5A, PPP3CA, PPT1, PRAF2, PRCP, PRDX1, PRDX2, PRDX3, PRDX5, PRDX6, PREP, PRKACA, PRKAG1, PRKAR1A, PRKAR2A, PRKAR2B, PRKCA, PRKCD, PRKCSH, PRKDC, PRKG1, PRMT1, PRMT5, PRNP, PRPF19, PRPF31, PRPF8, PRPS1, PRUNE2, PRXL2A, PSAT1, PSIP1, PSMA1, PSMA3, PSMA4, PSMA5, PSMA6, PSMA7, PSMB2, PSMB3, PSMB4, PSMB5, PSMB6, PSMB7, PSMC3, PSMC5, PSMD1, PSMD10, PSMD11, PSMD12, PSMD14, PSMD2, PSMD3, PSMD5, PSME1, PSME2, PSMF1, PSMG1, PSPC1, PTBP1, PTGES, PTGES2, PTGES3, PTGIS, PTPN12, PTRH2, PTTG1IP, PTX3, PUDP, PUF60, PVR, PXDN, PXN, PYCR1, PYCR2, PYGB, PYGL, PYGM, PYM1, QARS1, QDPR, QNG1, QPRT, RAB10, RAB13, RAB14, RAB18, RAB1A, RAB1B, RAB21, RAB23, RAB2A, RAB32, RAB35, RAB3GAP1, RAB3GAP2, RAB5A, RAB5C, RAB6A, RAB7A, RAC1, RACK1, RAD23A, RAD23B, RAD50, RAI14, RALA, RALB (PMID 34186270)
- RALY, RAN, RANBP1, RANGAP1, RAP1A, RAP1B, RAP1GDS1, RAP2B, RARS1, RBBP9, RBM8A, RBMX, RBP4, RCC1, RCC2, RCN1, RCN2, RCN3, RDH11, RDH14, RDH5, RDX, RECQL, REEP5, REEP6, RER1, RETREG3, RETSAT, REXO2, RFTN1, RHEB, RHOA, RHOG, RHOT1, RIC8A, RIDA, RMDN1, RMDN3, ROCK1, ROCK2, RP2, RPA1, RPA2, RPF2, RPL10, RPL10A, RPL11, RPL12, RPL13, RPL13A, RPL15, RPL17, RPL18A, RPL19, RPL21, RPL23A, RPL24, RPL26, RPL27, RPL27A, RPL28, RPL29, RPL3, RPL30, RPL31, RPL32, RPL35, RPL35A, RPL37, RPL38, RPL4, RPL5, RPL6, RPL7, RPL7A, RPL8, RPLP0, RPLP1, RPLP2, RPN1, RPN2, RPS10, RPS11, RPS12, RPS13, RPS14, RPS15, RPS16, RPS19, RPS2, RPS23, RPS24, RPS26, RPS27, RPS27A, RPS27L, RPS3A, RPS4X, RPS4Y1, RPS5, RPS6, RPS7, RPS8, RPS9, RPSA, RRAGB, RRAS, RRAS2, RRBP1, RRM1, RRM2B, RRS1, RSL1D1, RTCB, RTN3, RTN4, RUVBL1, S100A11, S100A13, S100A16, S100A4, S100A6, SACM1L, SAE1, SAFB, SAFB2, SAMM50, SAR1A, SAR1B, SARS1, SARS2, SART3, SBDS, SCAMP3, SCAMP4, SCARB2, SCD, SCFD1, SCO1, SCP2, SCPEP1, SCRN1, SCRN2, SCYL1, SDC2, SDCBP, SDF4, SDHA, SDHB, SEC22B (PMID 34186270)
- SEC23A, SEC23IP, SEC24D, SEC31A, SEC61A1, SEC61B, SEC62, SEC63, SEH1L, SEL1L, SELENBP1, SEPTIN11, SEPTIN2, SEPTIN7, SEPTIN9, SERBP1, SERINC1, SERPINB2, SERPINB6, SERPINE1, SERPINH1, SETD7, SF3A1, SF3B1, SF3B2, SF3B3, SF3B4, SFPQ, SFXN1, SFXN3, SGSH, SGTA, SH3BGRL, SH3D19, SH3GLB1, SH3KBP1, SH3PXD2A, SH3PXD2B, SHMT1, SHMT2, SIAE, SIGMAR1, SKP1, SLC16A7, SLC17A5, SLC1A3, SLC1A5, SLC25A1, SLC25A11, SLC25A12, SLC25A13, SLC25A20, SLC25A22, SLC25A24, SLC25A3, SLC25A4, SLC25A6, SLC27A1, SLC27A3, SLC30A1, SLC30A9, SLC35F6, SLC39A7, SLC3A2, SMAD2, MASP2, SMPDL3A, SMS, SMU1, SND1, SNRNP200, SNRNP70, SNRPA, SNRPA1, SNRPB, SNRPB2, SNRPF, SNRPG, SNX18, SNX2, SNX3, SNX6, SNX9, SOD1, SOD2, SORBS1, SORBS3, SORD, SORT1, SPAG9, SPARC, SPART, SPATS2L, SPCS1, SPCS2, SPCS3, SPR, SPRYD4, SPTAN1, SPTBN1, SQOR, SQSTM1, SRM, SRP19, SRP54, SRP68, SRP72, SRP9, SRPRB, SRPX, SRR, SRRM1, SRRM2, SRSF10, SRSF4, SRSF5, SRSF6, SSB, SSBP1, SSR1, SSR3, SSR4, SSRP1, ST13, STAT1, STAT3, STAT5A, STBD1, STIP1, STK24, STMN1, STOM, STRAP, STRN3, STT3A, STT3B, STUB1, STX12, STX16, STX18, STX4, STX5, STX7, SUB1, SUCLA2, SUCLG1, SUCLG2, SUGT1, SULT1A1, SUMF1 (PMID 34186270)
- SUMF2, SUMO1, SUMO2, SUN2, SUOX, SUPT16H, SVIL, SWAP70, SYNM, SYNPO2, TAGLN, TALDO1, TARDBP, TARS1, TBCA, TBCB, TBCE, TBL2, TCEA1, TCOF1, TCP1, TECR, TES, TEX264, TF, TFG, TFRC, TGFB1I1, TGFBI, TGOLN2, THBS1, THEM6, THOC5, THRSP, THSD4, TIAL1, TIMM21, TIMM44, TIMM50, TIMMDC1, TIMP1, TIMP3, TIPRL, TJP1, TKFC, TKT, TLN1, TLN2, TM7SF2, TMBIM1, TMED1, TMED10, TMED2, TMED4, TMED7-TICAM2, TMED9, TMEM109, TMEM11, TMEM119, TMEM120A, TMEM179B, TMEM205, TMEM33, TMEM43, TMEM87A, TMLHE, TMOD3, TMT1A, TMX1, TNC, CNOT12, TNPO1, TNS1, TOMM40, TOMM70, TOP1, TOR1AIP1, TP53I3, TP53RK, TPBG, TPD52L2, TPI1, TPM4, TPP2, TPR, TPT1, TRAP1, TRAPPC3, TRIM25, TRIM28, TRIP10, TRIP12, TRMT10C, TSC22D4, TSFM, TSG101, TSN, TSPAN6, TST, TTC1, TTC38, TUBA1A, TUBA1C, TUBA4A, TUBB, TUBB2A, TUBB3, TUBB4B, TUBB6, TUFM, TVP23B, TWF1, TWF2, TXN, TXNDC17, TXNDC5, TXNRD1, TXNRD2, U2AF2, U2SURP, UAP1, UBA1, UBA6, UBAP2L, UBE2K, UBE2L3, UBE2M, UBR4, UBXN4, UCHL3, UCHL5, UFC1, UFL1, UFSP2, UGDH, UGP2, UQCC1, UQCR10, UQCRB, UQCRC1, UQCRC2, UQCRFS1, UQCRH, UQCRQ, USO1, USP24, USP39, USP47, USP5, USP9X (PMID 34186270)
- UTRN, VAC14, VAMP2, VAPA, VARS1, VASP, VAT1, VBP1, VCAN, VCL, VCP, VDAC1, VDAC2, VDAC3, VIM, VKORC1L1, VPS16, VPS18, VPS26A, VPS35, VPS4B, VTI1B, VTN, VWA8, WARS1, WASHC2A, WASHC5, WASL, WBP11, WBP2, WDR1, WDR11, WDR44, SKIC8, WTAP, XPNPEP1, XPO1, XPO7, XPOT, XRCC5, XRCC6, YARS1, YARS2, YBX1, YBX3, YES1, YTHDF3, YWHAB, YWHAE, YWHAG, YWHAH, YWHAQ, YWHAZ, ZC3H15, ZFR, ZNF207, ZNF326, ZPR1, ZYX (PMID 34186270)
- CCND1, ESR1, GPER1, MYC (PMID 30590302)
- ESR2 (PMID 29093337)
- H2AX (PMID 32244372)
- SELP (PMID 33662508)

Bisphenol AF results in increased expression of mRNA:
- ACTG1P4, AIF1L, AP1M2, ARHGDIB, ATP5MG, BCL11A, C4BPB, CCN2, CD24, CENPQ, CHKA, CHORDC1, COL11A1, DNMT3B, DSC3, DUSP1, DUSP5, EGR1, GREM1, HMGCS1, ID1, ID3, JPH1, KCNG3, KMT2A, KRT34, MAMDC2, MAOA, MMP23B, MSANTD2, NPPB, NPR3, OLR1, PMP22, POLR3G, RABGGTB, RIOK1, RND3, RPL29, SGK1, SKP2, SLC44A2, SMAD4, SNORD36A, SNORD96A, SNRNP48, SRGN, TRPC6, XRN2, YAP1 (PMID 25912373)
- AKT1, CCND1, EGFR, ELK1, FKBP1A, FOS, FOXO1, GPER1, MAPK1, MAPK3, MAPK6, MAPK8, PA2G4, PDZK1, SRF (PMID 36190352)
- ACACA, AHR, FASN, PPARA, PPARG, SCD (PMID 32763284)
- AGR3, MGP, MYB, MYB-AS1, PGR (PMID 28591870)
- ABCB1, CXCL8, PTGS2, VEGFA (PMID 39059691)
- GYS2, PGK2, PHKG1, PKLR (PMID 31121516)
- AREG, IGF1R, MYC (PMID 31059536)
- CTSD, GREB1, TFF1 (PMID 24349450)
- ANGPTL4, PDK4 (PMID 34627044)
- CYP1A1, GADD45A (PMID 32244372)
- HES5, TUBB3 (PMID 31812737)
- NR4A2, PPARD (PMID 33885253)
- CCN5 (PMID 29389661)
- CXCL12 (PMID 26435001)
- ESR1 (PMID 29743443)
- ESR2 (PMID 29093337)
- MMP9 (PMID 34174261)

Bisphenol AF results in decreased expression of mRNA:
- BTBD2, C14orf132, C1orf115, C1QTNF1, CARS1, CAST, CCL2, COL1A2, COL5A1, COL6A3, COLEC12, COXFA4L3, CRABP2, DDX17, DENND2A, DHRS3, FTH1, GAS1, GBP2, IFI27L2, IGDCC4, INF2, INHBE, IRF1, KRCC1, LOXL4, LRRC17, MKNK2, MXD4, NBPF9, NIBAN1, PCOLCE, PDGFRA, RAB13, RARRES1, RIPOR3, S100A4, SCARNA13, SEMA3C, SERPINF1, SLC8B1, SNORA79, TENM3, TNFRSF19, TNNT2, TSC22D1, TXNIP, UBE2L6, VASN, WNT5A (PMID 25912373)
- ENO3, GSK3A, HK3, PCK1, PCK2, PDPR, PRPS1, PRPS1L1, RBKS, SDHD (PMID 31121516)
- ALDH1A3, EPAS1, PSCA, SEMA5A (PMID 28591870)
- CYP11B1, CYP11B2, CYP17A1, HSD3B2 (PMID 26751127)
- GRIN1, LPO, MTOR, SLC6A4 (PMID 34748853)
- NR4A2, PPARD (PMID 37715983)
- BIRC5 (PMID 39059691)
- CDK1 (PMID 29093337)
- CPT1A (PMID 32763284)
- CYP19A1 (PMID 37182577)

Bisphenol AF results in increased activity of protein:
- CASP3, CASP7, CASP8, CASP9 (PMID 39059691)
- ESR1, NR1H4 (PMID 30408883)
- ESR2, NR1I2 (PMID 30582956)
- AR (PMID 30951782)
- NR1I3 (PMID 28927721)
- PPARD (PMID 34627044)

Bisphenol AF results in decreased activity of protein:
- CYP19A1, HSD3B1 (PMID 36374910)
- ESR1 (PMID 25012808)
- HSD11B2 (PMID 36871355)
- NR1I3 (PMID 30582956)

Bisphenol AF binds to protein:
- RXRB, RXRG (PMID 29925285)
- ESR2 (PMID 34499926)
- GPER1 (PMID 28858478)
- PPARG (PMID 34186270)

Bisphenol AF results in increased expression of:
- CDKN1A, CYP1A1, GADD45A, UGT1A1 (PMID 31207516)

Bisphenol AF affects the activity of protein:
- ACHE (PMID 29079494)
- CAT (PMID 28259788)
- TP53 (PMID 35435491)

Bisphenol AF results in increased phosphorylation of protein:
- AKT1, MAPK1, MAPK3 (PMID 30590302)

Bisphenol AF results in increased secretion of protein:
- CXCL12 (PMID 26435001)

Bisphenol AF results in increased expression of mRNA alternative form:
- ESR2 (PMID 29743443)

Bisphenol AF results in increased susceptibility to protein:
- IFNG (PMID 31596606)

Interactions in context:
- [INS protein co-treated with 1-Methyl-3-isobutylxanthine co-treated with Dexamethasone co-treated with Rosiglitazone co-treated with bisphenol AF] results in increased expression of AGT mRNA (PMID 31596606)
- 4-(6-bromo-1,3-benzodioxol-5-yl)-3a,4,5,9b-3H-cyclopenta(c)quinoline inhibits the reaction [bisphenol AF results in increased phosphorylation of AKT1 protein] (PMID 30590302)
- AREG protein affects the reaction [bisphenol AF results in increased phosphorylation of AKT1 protein] (PMID 31059536)
- Fulvestrant inhibits the reaction [bisphenol AF results in increased phosphorylation of AKT1 protein] (PMID 30590302, 31059536)
- GPER1 protein affects the reaction [bisphenol AF results in increased phosphorylation of AKT1 protein] (PMID 30590302)
- Wortmannin inhibits the reaction [bisphenol AF results in increased phosphorylation of AKT1 protein] (PMID 30590302)
- bisphenol AF binds to and affects the folding of AR protein (PMID 28751236)
- [bisphenol AF binds to and affects the folding of AR protein] affects the reaction [AR protein modified form binds to CNOT1 protein modified form] (PMID 28751236)
- [bisphenol AF binds to and affects the folding of AR protein] affects the reaction [AR protein modified form binds to DHX30 protein modified form] (PMID 28751236)
- [bisphenol AF binds to and affects the folding of AR protein] affects the reaction [AR protein modified form binds to EP300 protein modified form] (PMID 28751236)
- [bisphenol AF binds to and affects the folding of AR protein] affects the reaction [AR protein modified form binds to ITGB3BP protein modified form] (PMID 28751236)
- [bisphenol AF binds to and affects the folding of AR protein] affects the reaction [AR protein modified form binds to NCOA1 protein modified form] (PMID 28751236)
- [bisphenol AF binds to and affects the folding of AR protein] affects the reaction [AR protein modified form binds to NCOA3 protein modified form] (PMID 28751236)
- [bisphenol AF binds to and affects the folding of AR protein] affects the reaction [AR protein modified form binds to NRIP1 protein modified form] (PMID 28751236)
- [bisphenol AF binds to and affects the folding of AR protein] affects the reaction [AR protein modified form binds to PELP1 protein modified form] (PMID 28751236)
- [bisphenol AF binds to and affects the folding of AR protein] inhibits the reaction [AR protein modified form binds to BRD8 protein modified form] (PMID 28751236)
- [bisphenol AF binds to and affects the folding of AR protein] inhibits the reaction [AR protein modified form binds to CCND1 protein modified form] (PMID 28751236)
- [bisphenol AF binds to and affects the folding of AR protein] inhibits the reaction [AR protein modified form binds to GSN protein modified form] (PMID 28751236)
- [bisphenol AF binds to and affects the folding of AR protein] inhibits the reaction [AR protein modified form binds to HELZ2 protein modified form] (PMID 28751236)
- [bisphenol AF binds to and affects the folding of AR protein] inhibits the reaction [AR protein modified form binds to ILK protein modified form] (PMID 28751236)
- [bisphenol AF binds to and affects the folding of AR protein] inhibits the reaction [AR protein modified form binds to JMJD1C protein modified form] (PMID 28751236)
- [bisphenol AF binds to and affects the folding of AR protein] inhibits the reaction [AR protein modified form binds to KIF11 protein modified form] (PMID 28751236)
- [bisphenol AF binds to and affects the folding of AR protein] inhibits the reaction [AR protein modified form binds to LCOR protein modified form] (PMID 28751236)
- [bisphenol AF binds to and affects the folding of AR protein] inhibits the reaction [AR protein modified form binds to MED1 protein modified form] (PMID 28751236)
- [bisphenol AF binds to and affects the folding of AR protein] inhibits the reaction [AR protein modified form binds to NCOA6 protein modified form] (PMID 28751236)
- [bisphenol AF binds to and affects the folding of AR protein] inhibits the reaction [AR protein modified form binds to NR0B1 protein modified form] (PMID 28751236)
- [bisphenol AF binds to and affects the folding of AR protein] inhibits the reaction [AR protein modified form binds to NR0B2 protein modified form] (PMID 28751236)
- [bisphenol AF binds to and affects the folding of AR protein] inhibits the reaction [AR protein modified form binds to NSD1 protein modified form] (PMID 28751236)
- [bisphenol AF binds to and affects the folding of AR protein] inhibits the reaction [AR protein modified form binds to PNRC1 protein modified form] (PMID 28751236)
- [bisphenol AF binds to and affects the folding of AR protein] inhibits the reaction [AR protein modified form binds to PRDM2 protein modified form] (PMID 28751236)
- [bisphenol AF binds to and affects the folding of AR protein] inhibits the reaction [AR protein modified form binds to RBL2 protein modified form] (PMID 28751236)
- [bisphenol AF binds to and affects the folding of AR protein] inhibits the reaction [AR protein modified form binds to RELA protein modified form] (PMID 28751236)
- [bisphenol AF binds to and affects the folding of AR protein] inhibits the reaction [AR protein modified form binds to SLC30A9 protein modified form] (PMID 28751236)
- [bisphenol AF binds to and affects the folding of AR protein] inhibits the reaction [AR protein modified form binds to UBE3A protein modified form] (PMID 28751236)
- [bisphenol AF binds to and affects the folding of AR protein] promotes the reaction [AR protein modified form binds to AR protein modified form] (PMID 28751236)
- [bisphenol AF binds to and affects the folding of AR protein] promotes the reaction [AR protein modified form binds to CHD9 protein modified form] (PMID 28751236)
- [bisphenol AF binds to and affects the folding of AR protein] promotes the reaction [AR protein modified form binds to CREBBP protein modified form] (PMID 28751236)
- [bisphenol AF binds to and affects the folding of AR protein] promotes the reaction [AR protein modified form binds to GNAQ protein modified form] (PMID 28751236)
- [bisphenol AF binds to and affects the folding of AR protein] promotes the reaction [AR protein modified form binds to HR protein modified form] (PMID 28751236)
- [bisphenol AF binds to and affects the folding of AR protein] promotes the reaction [AR protein modified form binds to MEN1 protein modified form] (PMID 28751236)
- [bisphenol AF binds to and affects the folding of AR protein] promotes the reaction [AR protein modified form binds to MGMT protein modified form] (PMID 28751236)
- [bisphenol AF binds to and affects the folding of AR protein] promotes the reaction [AR protein modified form binds to NCOA4 protein modified form] (PMID 28751236)
- [bisphenol AF binds to and affects the folding of AR protein] promotes the reaction [AR protein modified form binds to NCOR1 protein modified form] (PMID 28751236)
- [bisphenol AF binds to and affects the folding of AR protein] promotes the reaction [AR protein modified form binds to NCOR2 protein modified form] (PMID 28751236)
- [bisphenol AF binds to and affects the folding of AR protein] promotes the reaction [AR protein modified form binds to NELFB protein modified form] (PMID 28751236)
- [bisphenol AF binds to and affects the folding of AR protein] promotes the reaction [AR protein modified form binds to NFKBIB protein modified form] (PMID 28751236)
- [bisphenol AF binds to and affects the folding of AR protein] promotes the reaction [AR protein modified form binds to PAK6 protein modified form] (PMID 28751236)
- [bisphenol AF binds to and affects the folding of AR protein] promotes the reaction [AR protein modified form binds to PIAS2 protein modified form] (PMID 28751236)
- [bisphenol AF binds to and affects the folding of AR protein] promotes the reaction [AR protein modified form binds to PRAME protein modified form] (PMID 28751236)
- [bisphenol AF binds to and affects the folding of AR protein] promotes the reaction [AR protein modified form binds to RAD9A protein modified form] (PMID 28751236)
- [bisphenol AF binds to and affects the folding of AR protein] promotes the reaction [AR protein modified form binds to TGFB1I1 protein modified form] (PMID 28751236)
- [bisphenol AF binds to and affects the folding of AR protein] promotes the reaction [AR protein modified form binds to TRIM24 protein modified form] (PMID 28751236)
- [bisphenol AF binds to and affects the folding of AR protein] promotes the reaction [AR protein modified form binds to TRIP4 protein modified form] (PMID 28751236)
- [bisphenol AF binds to and affects the folding of AR protein] promotes the reaction [AR protein modified form binds to TRRAP protein modified form] (PMID 28751236)
- [bisphenol AF binds to and affects the folding of AR protein] promotes the reaction [AR protein modified form binds to ZNHIT3 protein modified form] (PMID 28751236)
